Pathway figure: Regulation of miRNA biogenesis as an integrated component of growth factor signaling
Paper: Regulation of miRNA biogenesis as an integrated component of growth factor signaling. Matthew T. Blahna, et al. Curr Opin Cell Biol. ;25(2):233-240. PMC4429755, Figure 3
Text mining of the figure suggests these Homo sapiens genes: DROSHA, DGCR8, HNRNPA1

Caption: miRNA biogenesis pathways are emerging as critical components of gene regulatory mechanism controlled by growth factor signaling (and other) pathways. Activation or inactivation of the Drosha microprocessor by DNA binding proteins (Smads, p53, and ERα), RNA binding proteins (KSRP) or TBRP has been well documented. However, mechanisms of regulation of many other proteins in the miRNA biogenesis pathway by different signaling pathways remain to be uncovered.
